Radical pathway
Recent advances on the transition-metal-catalyzed synthesis of imidazopyridines: an updated coverage. Gagandeep Kour Reen, et al. Beilstein J Org Chem. 2019;15:1612-1704. PMC6664406, S12

Automatic matches of the figure's words to Homo sapiens gene names (unchecked): CUL4B, CUL3, CUL2, CUL1, CUL5, CUL4A, CUL7, ADAM2
